Compound: 2,2-Dichloroacetaldehyde
KEGG compound C14858

Properties:
Formula: C2H2Cl2O
Exact mass: 111.9483
Mol weight: 112.94

Reactions:
1,1-Dichloroethylene + NADPH + Oxygen + H+ <=> 2,2-Dichloroacetaldehyde + NADP+ + H2O (R07088, EC 1.14.14.-)
2,2-Dichloroacetaldehyde + Glutathione <=> S-(2,2-Dichloro-1-hydroxy)ethyl glutathione (R07091, EC 2.5.1.18)
2,2-Dichloroacetaldehyde + H2O <=> 2,2-Dichloro-1,1-ethanediol (R07095)

Pathways:
Metabolism of xenobiotics by cytochrome P450 (map00980)

Cross-references:
CAS: 79-02-7
PubChem: 17395856
ChEBI: 34214
J-GLOBAL: J35.925D
